Activation of angiopoietin like protein 4 leads to increased，Vascular endothelial dysfunction
Key event relationship 2995, AOP-Wiki
Upstream event: Activation of angiopoietin like protein 4
Downstream event: increased，Vascular endothelial dysfunction

Part of:
- Demethylation of PPAR promotor leading to vascular disrupting effects (AOP 510)